Type: protein
Organism: Homo sapiens

Curated causal relations that act on it:
- UDP-D-glucose (small molecule) up-regulates the activity of [this protein] by chemical activation.
  Evidence (PMID 31160049; Homo sapiens, HEK-293A cell; Ligand-GPCR dataset): Here we systematically quantified ligand-induced interactions between 148 GPCRs and all 11 unique G alpha subunit C-termini. For each receptor, we probed chimeric G alpha subunit activation via a transforming growth factor-alpha (TGF alpha) shedding response in HEK293 cells lacking endogenous Gq/11- and G12/13- signaling.   We defined positive coupling if any member of the subfamily scored LogRAi ≥ -1 and negative coupling if all of the members scored LogRAi < -1 (Figure 3A-B). ROC analysis gives AUC = 0.78 (Figure S4A) when considering high-confidence known coupling data and suggested a threshold of LogRAi ≥ -1.0 for defining true couplings.   The score associated to this interaction has a LogRAi ≥ -1.0.

Regulated entity: P2RY14
Identifier: Q15391
Protein name: P2Y purinoceptor 14